Automatic matches of the figure's words to Homo sapiens gene names (unchecked): IDH1, LDHA, MDH1, PHGDH, IDH2, MDH2, L2HGDH, EGF, TP53

Caption: Mechanistic route of the overexpressed PHGDH reaction pathway
Paper: 2-Hydroxyglutarate in onco-pathway: a metabolic driver of proto-oncogene activation. Masthan Thamim, et al. Front Oncol. 2026 Apr 30;16(NA). PMC13171342, F4
Pathway figure: 2-Hydroxyglutarate in onco-pathway: a metabolic driver of proto-oncogene activation
